MNXR164991: reaction in the MetaNetX namespace

Reaction: Fe(II)-heme o (MNXM1107744) = ferroheme oT (MNXM819455) + H2O (WATER)
Mass and charge balanced.
Compounds:
- Fe(II)-heme o (MNXM1107744; chebi:60530), C49H56FeN4O5, charge -2, SMILES C=CC1=C(C)C2=[N+]3C1=CC1=C(C)C(CCC(=O)[O-])=C4C=C5C(CCC(=O)[O-])=C(C)C6=[N+]5[Fe-2]3(N3C(=C6)C(C)=C([C@@H](O)CC/C=C(\C)CC/C=C(\C)CCC=C(C)C)C3=C2)N14
- ferroheme oT (MNXM819455; metacycM:CPD-22274), C49H54FeN4O4, charge -2, SMILES C=CC1=C(C)C2=[N+]3C1=CC1=C(C)C(CCC(=O)[O-])=C4C=C5C(CCC(=O)[O-])=C(C)C6=[N+]5[Fe-2]3(N3C(=C6)C(C)=C(/C=C/C/C=C(\C)CC/C=C(\C)CCC=C(C)C)C3=C2)N14
- H2O (WATER; mnx:WATER), H2O, charge 0, SMILES [H]O[H]

The same reaction in each source database:
- MetaCyc RXN-20647: ferroheme o => ferroheme oT + H2O
